Causal activity model. Organism: Homo sapiens.

1. ubiquitin protein ligase activity, enabled by SMURF2 [direct assay: PMID 38016474]
   input: GSTP1 [PMID 38016474]
   part of: ubiquitin-dependent protein catabolic process (part of positive regulation of ferroptosis) [PMID 38016474]
   directly negatively regulates (-) step 2 (GSTP1 glutathione transferase activity) [direct assay: PMID 38016474]
2. glutathione transferase activity, enabled by GSTP1 [direct assay: PMID 38016474]
   input: glutathionate(1-) [PMID 38016474]; (E)-4-hydroxynon-2-enal [PMID 38016474]
   part of: negative regulation of ferroptosis [PMID 38016474]

Gene products: GSTP1, SMURF2

Model: SMURF2 promotes ferroptosis by mediating ubiquitination and degradation of GSTP1, thereby preventing detoxification of 4-hydroxynonenal (4-HNE) (Human).